genistin (cpd24409) in ModelSEED biochemistry

formula C21H19O10, charge -1, mass 432.0; SMILES O=c1c(-c2ccc(O)cc2)coc2cc(O[C@@H]3O[C@H](CO)[C@@H](O)[C@H](O)[C@H]3O)cc([O-])c12; InChIKey ZCOLJUOHXJRHDI-CMWLGVBASA-M

Synonyms: genistein 7-O-glucoside

MetaCyc CPD-3421

Formed in:
- Genistein + UDP-GLUCOSE <=> UDP + H+ + genistin (rxn23861, EC 2.4.1.170)
- H2O + Malonylgenistin => 2 H+ + Malonate + genistin (rxn23868)
- UDP-glucose + Genistein <=> UDP + H+ + genistin (rxn37237, EC 2.4.1.170)
- CoA + Malonylgenistin => H+ + Malonyl-CoA + genistin (rxn43818)
Consumed in:
- H2O + ATP + Malonyl-CoA + genistin => CoA + PPi + AMP + Malonylgenistin (rxn23862, EC 2.3.1.115)
- H2O + genistin <=> beta-D-Glucose + Genistein (rxn23866)
- UDP-glucose + genistin => UDP + H+ + genistein 7-O-gentiobioside (rxn42172)
- H2O + genistin <=> D-Glucose + Genistein (rxn43211)